purine metabolism in Escherichia coli 55989
Subsystem of iEC55989_1330, a genome-scale metabolic model of Escherichia coli 55989. It holds 1 reaction and 1 gene.

reaction | equation | compartment | EC | gene rule | PMID
Deoxyadenylate kinase | ATP + DAMP <=> ADP + DADP | cytosol | 2.7.4.11, 2.7.4.13, 2.7.4.3 | adk | -